MNXR190928: D Lysinepyruvate aminotransferase

Reaction: D-Lysine + pyruvate = D-alanine + 6-amino-2-oxohexanoate
Not balanced or not checked.
Compounds:
- D-Lysine (MNXM1104802; biggM:lys__D)
- pyruvate (MNXM23; chebi:15361), C3H3O3, charge -1, SMILES CC(=O)C(=O)[O-]
- D-alanine (MNXM1105731; chebi:57416), C3H7NO2, charge 0, SMILES C[C@@H]([NH3+])C(=O)[O-]
- 6-amino-2-oxohexanoate (MNXM916; chebi:58183), C6H11NO3, charge 0, SMILES [NH3+]CCCCC(=O)C(=O)[O-]

The same reaction in each source database:
- BiGG DLYSPYRAT (D Lysinepyruvate aminotransferase): D-Alanine + 6-Amino-2-oxohexanoate = Pyruvate + D-Lysine
